Pathway figure: TAp63Alpha-induced apoptosis
Paper: TAp63α induces apoptosis by activating signaling via death receptors and mitochondria. Olav Gressner, et al. EMBO J. 2005 Jul 6;24(13):2458-2471. PMC1173149, F10
Possible Homo sapiens genes, matched automatically to the figure's text: BCL2, BAX, APAF1

Caption: Model of TAp63α-induced apoptosis. Upon DNA damage, TAp63α activates multiple apoptosis pathways. In particular, both the death receptor (pathway 1) and the mitochondrial (pathway 2) cascades are induced by TAp63α.
